4-Aminobiphenyl to CYP-mediated metabolism
KEGG network element N01397, Homo sapiens
Type: Env factor

[Definition]
4-ABP -- CYP1A2 -> C03622 -> C20319 -> Superoxide

[Steps]
Step 1: 4-ABP (4-Aminobiphenyl) is converted or moved to C03622 (N-Hydroxy-4-aminobiphenyl) by CYP1A2.
Step 2: C03622 leads to C20319 (Hydronitroxide radical).
Step 3: C20319 leads to Superoxide.

[Perturbants]
  C10998 (4-ABP)  4-Aminobiphenyl

[Metabolites]
  N-Hydroxy-4-aminobiphenyl (C03622)
  Hydronitroxide radical (C20319)
  Superoxide (C00704)

[Genes]
  CYP1A2; cytochrome P450 family 1 subfamily A member 2 (GeneID 1544)

[Network maps]
  CYP-mediated ROS formation (cancer) (nt06251)

[Pathways]
  Chemical carcinogenesis - reactive oxygen species (hsa05208)

[Diseases]
  Bladder cancer (H00022)

[References]
  Kawanishi S et al. The role of metals in site-specific DNA damage with reference to carcinogenesis. Free Radic Biol Med 32:822-32 (2002) doi:10.1016/S0891-5849(02)00779-7
  Murata M et al. Mechanism of oxidative DNA damage induced by carcinogenic 4-aminobiphenyl. Free Radic Biol Med 30:765-73 (2001) doi:10.1016/S0891-5849(01)00463-4
